Organism: Staphylococcus aureus subsp. aureus N315
Source: RegPrecise 3
Regulator type: Transcription factor
Regulation mode: repressor
Size: 3 genes in 2 operons
Method: comparative genomics reconstruction; positions are relative to the first gene's start codon

Regulated operons:
Operon yydK
  Site: AATTGTACCGGTTCAATT at -89 (score 6.7)
  yydK (SA0254): transcriptional regulator of beta-glucosides utilization, GntR family
Operon SA0255-bglA
  Site: AATTGAACCGGTACAATT at -77 (score 6.7)
  SA0255: beta-glucoside-specific PTS system, enzyme II
  bglA (SA0256): 6-phospho-beta-glucosidase

Regulon: BglR regulon
Biological process: Beta-glucosides utilization
Effector: Beta-glucoside-6-phosphate
Regulator family: GntR/Others
Regulator locus tag: SA0254
Regulog: BglR - Staphylococcaceae
